Protein phosphorylation in cell signaling, disease, and the intervention therapy
Role of protein phosphorylation in cell signaling, disease, and the intervention therapy. Kun Pang, et al. MedComm (2020). 2022 Dec;3(4):e175. PMC9632491, F8

Schematic diagram of protein phosphorylation signaling pathway of other groups.

Candidate Homo sapiens genes, from OCR of the figure and alias matching: KIF7, CTNNB1, H2AX, MIR761, MYC, NLK, ITGB8
Candidate Mus musculus genes, from OCR of the figure and alias matching: Kif7, Ctnnb1, H2ax, Myc, Nlk, Itgb8, pk
